Possible Homo sapiens genes, matched automatically to the figure's text: ATE1, UBR1, UBR2, UBR5, UBR4

Caption: Schematic depicting the generation of substrates through endoproteolytic cleavage for arginylation and subsequent protein degradation. Proteins are first cleaved by a protease to reveal an N‐terminal D/E or C requiring oxidation, which can then be recognized and arginylated by ATE1 and passed through the UBR‐mediated ubiquitination and proteasomal degradation pathway
Paper: Method Overview for Discovering ATE1 Substrates and their Arginylation Sites. Richard M. Searfoss, et al. Chembiochem. 2025 Oct 28;26(23). PMC12666246, F5
Pathway figure: Schematic depicting the generation of substrates through endoproteolytic cleavage for arginylation and subsequent protein degradation
